iSbBS512_1146: Pyruvate Metabolism
Organism: Shigella boydii CDC 3083-94
10 reactions and 21 genes.

- Acetate + ATP <=> Acetyl phosphate + ADP in the cytosol. Acetate kinase (EC 2.7.2.15, 2.7.2.1), encoded by tdcD or ackA or purT.
- Acetyl-CoA + Phosphate <=> Acetyl phosphate + CoA in the cytosol. Phosphotransacetylase (EC 2.3.1.8), encoded by pta or eutD.
- Acetate + ATP + CoA => Acetyl-CoA + AMP + Diphosphate in the cytosol. Acetyl-CoA synthetase (EC 6.2.1.1), encoded by SbBS512_E4588.
- Acetaldehyde + CoA + NAD+ <=> Acetyl-CoA + H+ + NADH in the cytosol. Acetaldehyde dehydrogenase (acetylating) (EC 1.2.1.10), encoded by adhE.
- CoA + 2 Flavodoxin semi oxidized + Pyruvate <=> Acetyl-CoA + CO2 + 2 Flavodoxin reduced + H+ in the cytosol. Pyruvate synthase, encoded by (fldA and ydbK) or (fldB and ydbK).
- Ethanol + NAD+ <=> Acetaldehyde + H+ + NADH in the cytosol. Alcohol dehydrogenase (ethanol) (EC 1.1.1.71, 1.1.1.1), encoded by adhP or adhE or adhC.
- D-Lactate + NAD+ <=> H+ + NADH + Pyruvate in the cytosol. D-lactate dehydrogenase (EC 1.1.1.28), encoded by dld or idhA.
- CoA + Pyruvate => Acetyl-CoA + Formate in the cytosol. Pyruvate formate lyase (EC 2.3.1.54), encoded by (pflA and pflB2) or (pflA and pflB1) or (SbBS512_E4437 and SbBS512_E4438) or ((pflA and pflB2) and grcA).
- CoA + Flavodoxin (oxidized) - obsolete + H+ + Pyruvate => Acetyl-CoA + CO2 + Flavodoxin (reduced) - obsolete in the cytosol. Pyruvate flavodoxin oxidoreductase (EC 1.2.7.-, 1.2.7.1), encoded by (fldA and ydbK) or (fldB and ydbK).
- H+ + Oxaloacetate => CO2 + Pyruvate in the cytosol. Oxaloacetate decarboxylase (EC 4.1.1.3, 1.1.1.38, 1.1.1.40), encoded by eda.

Genes: adhE, tdcD, ackA, purT, SbBS512_E4588, adhP, adhC, dld, idhA, eda, pflA, pflB2, pflB1, SbBS512_E4437, SbBS512_E4438, grcA, fldA, ydbK, fldB, pta, eutD